Phenylpropanoid biosynthesis in Zinnia elegans (Garden zinnia) (Zinnia violacea)

Class: Aromatic compound metabolism

Member: Caffeoyl-CoA O-methyltransferase, gene CCOAOMT, UniProt Q41720, EC 2.1.1.104
  (E)-caffeoyl-CoA + S-adenosyl-L-methionine = (E)-feruloyl-CoA + S-adenosyl-L-homocysteine + H(+) [RHEA:16925]
  Cofactors: a divalent metal cation
  Function: Methylates caffeoyl-CoA to feruloyl-CoA and 5-hydroxyferuloyl-CoA to sinapoyl-CoA. Plays a role in the synthesis of feruloylated polysaccharides. Involved in the reinforcement of the plant cell wall. Also involved in the responding to wounding or pathogen challenge by the increased formation of cell wall-bound ferulic acid polymers.
Member: Caffeic acid 3-O-methyltransferase, UniProt Q43239, EC 2.1.1.68
  (E)-caffeate + S-adenosyl-L-methionine = (E)-ferulate + S-adenosyl-L-homocysteine + H(+) [RHEA:20225]
